Curated chemical-gene interactions, Comparative Toxicogenomics Database
Organism: Rattus norvegicus

Effects on cell and tissue processes:
- the compound inhibits the reaction [Antigen-Antibody Complex results in increased positive regulation of mast cell degranulation], in Mast Cells, Cell Line, Tumor (PMID 25451590)

Compound: alkannin (MeSH C018204)
